CANT1 (Homo sapiens): relations recorded in Recon X
Pathway Commons derived these pairs by rule from the database's reactions. Any PMIDs belong to those reactions, and may not test the pair.

CANT1 catalyses a step that follows the step catalysed by ACOT8 [PMID 179827, 9305892, 12234496, 12600208]; ALDH1A3 [PMID 12234496, 12600208, 15652174, 16752921, 17095758]; ALDH1B1 [PMID 12234496, 12600208, 15652174, 16752921, 17095758]; ALDH2 [PMID 12234496, 12600208, 15652174, 16752921, 17095758]; ALDH3A1 [PMID 12234496, 12600208, 15652174, 16752921, 17095758]; ALDH3A2 [PMID 12234496, 12600208, 15652174, 16752921, 17095758]; ALDH3B1 [PMID 12234496, 12600208, 15652174, 16752921, 17095758]; ALDH3B2 [PMID 12234496, 12600208, 15652174, 16752921, 17095758]; ALDH7A1 [PMID 12234496, 12600208, 15652174, 16752921, 17095758]; ALDH9A1 [PMID 12234496, 12600208, 15652174, 16752921, 17095758]; SLC5A1 [PMID 2490366, 8063771, 11024018, 11034615, 12234496, 12600208 and 1 more].
CANT1 catalyses a step that precedes the step catalysed by SLC7A9 [PMID 12234496, 12600208, 12811560].
CANT1 controls consumption of GDP(3-) [PMID 12234496, 12600208]; GTP(4-) [PMID 12234496, 12600208]; IDP(3-) [PMID 12234496, 12600208]; UDP(3-) [PMID 12600208]; UTP(4-) [PMID 12234496, 12600208]; water [PMID 12234496, 12600208].
CANT1 controls production of GDP(3-) [PMID 12234496, 12600208]; IMP(2-) [PMID 12234496, 12600208]; UDP(3-) [PMID 12234496, 12600208]; guanosine 5'-monophosphate(2-) [PMID 12234496, 12600208]; hydrogenphosphate [PMID 12234496, 12600208]; proton [PMID 12234496, 12600208]; uridine 5'-monophosphate(2-) [PMID 12600208].